Organism: Homo sapiens
Source: HGNC, mainclass

Members (109):
AHR, AHRR, ARNT, ARNT2, ASCL1, ASCL2, ASCL3, ASCL4, ASCL5, ATOH1, ATOH7, ATOH8, BHLHA15, BHLHA9, BHLHE22, BHLHE23, BHLHE40, BHLHE41, BMAL1, BMAL2, CLOCK, EPAS1, FERD3L, FIGLA, HAND1, HAND2, HELT, HES1, HES2, HES3, HES4, HES5, HES6, HES7, HEY1, HEY2, HEYL, HIF1A, HIF3A, ID1, ID2, ID3, ID4, LYL1, MAX, MESP1, MESP2, MITF, MLX, MLXIP
MLXIPL, MNT, MSC, MXD1, MXD3, MXD4, MXI1, MYC, MYCL, MYCN, MYF5, MYF6, MYOD1, MYOG, NCOA1, NCOA2, NCOA3, NEUROD1, NEUROD2, NEUROD4, NEUROD6, NEUROG1, NEUROG2, NEUROG3, NHLH1, NHLH2, NPAS1, NPAS2, NPAS3, NPAS4, OLIG1, OLIG2, OLIG3, PTF1A, SCX, SIM1, SIM2, SOHLH1, SOHLH2, SREBF1, SREBF2, TAL1, TAL2, TCF12, TCF15, TCF21, TCF23, TCF24, TCF3, TCF4
TCFL5, TFAP4, TFE3, TFEB, TFEC, TWIST1, TWIST2, USF1, USF2

Category: Basic helix-loop-helix proteins